One subsystem of Koduru2022 - Lactobacillus plantarum ATCC8014 (BioModels MODEL2210190006), a genome-scale metabolic model of Lactiplantibacillus plantarum: 6 reactions and 15 genes.

1. CDP-glycerol glycerophosphotransferase, EC 2.7.8.12
   CDPglycerol + Undecaprenyl-diphospho-N-acetylglucosamine-N-acetylmannosamine => CMP + H+ + Undecaprenyl-diphospho-N-acetylglucosamine-N-acetylmannosamine-glycerolphosphate  (cytoplasm)
   Genes: COBRAProtein146

2. LTA lump reaction, EC 2.7.8.18
   sn-Glycerol 3-phosphate + 15 H2O + 0.015 pgp_LME => 0.015 dag_LME + glycp_16  (cytoplasm)
   Genes: COBRAProtein427 or COBRAProtein793

3. 1,2-diacylglycerol 3-glucosyltransferase (LPL specific), EC 2.4.1.157
   0.01 dag_LME + 2 UDPglucose => 0.01 Diglucosyl-diacylglycerol + 2 H+ + 2 UDP  (cytoplasm)
   Genes: COBRAProtein194 and COBRAProtein195

4. Lipoteichoic acid synthase (LPL specific), EC 2.7.8.20
   0.01 Diglucosyl-diacylglycerol + 0.25 Phospatidylglycerol (LPL specific) => 0.01 lipoteichoic acid (n=25, LPL specific) + 0.25 dag_LME  (cytoplasm)
   Genes: COBRAProtein427

5. D-Alanine lipoteichoic acid ligase, EC 6.3.2.16
   0.01 lipoteichoic acid (n=25, LPL specific) + 25 D-Alanine + 25 ATP => 0.01 Lipoteichoic acid (n=25) with 100% D-Ala substitutions (LPL specific) + 25 ADP + 25 Phosphate  (cytoplasm)
   Genes: (COBRAProtein204 and COBRAProtein203 and COBRAProtein202 and COBRAProtein201) or (COBRAProtein204 and COBRAProtein203 and COBRAProtein200 and COBRAProtein201)

6. Glucose lipoteichoic acid ligase
   0.01 lipoteichoic acid (n=25, LPL specific) + 25 UDPglucose => 0.01 Lipoteichoic acid (n=25 with glucose residues, LPL specific) + 25 H+ + 25 UDP  (cytoplasm)
   Genes: COBRAProtein332 or COBRAProtein333 or COBRAProtein334 or COBRAProtein331 or COBRAProtein330

Subsystem: Lipoteichoic acid biosynthesis